GSTO1 (Homo sapiens): relations recorded in PathBank
Pathway Commons derived these pairs by rule from the database's reactions. Any PMIDs belong to those reactions, and may not test the pair.

GSTO1 catalyses a step that follows the step catalysed by HAGH [PMID 10783391].